Target: SURF4
Organism: Homo sapiens
Identifier: O15260
Protein name: Surfeit locus protein 4

Regulation collected from pathway and interaction resources:
AR (Androgen receptor) regulates transcription of SURF4 [HTRIdb; PMID 20610535]
FOXP3 (Forkhead box protein P3) regulates transcription of SURF4 [HTRIdb; PMID 20554955]
Binding partners, no direction known: STING1 [HINT, InnateDB, IntAct; PMID 21903422, 29251827]; UNC93B1 [HINT, InnateDB; PMID 21903422, 30833792]

Intercellular roles and location: intracellular, transmembrane